Organism: Homo sapiens

Regulation collected from pathway and interaction resources:
- BIRC6+RPS27A complex activates [this gene product] [SIGNOR; PMID 34199813]
- BIRC6+UBA52 complex activates [this gene product] [SIGNOR; PMID 34199813]
- BIRC6+UBB complex activates [this gene product] [SIGNOR; PMID 34199813]
- BIRC6+UBC complex activates [this gene product] [SIGNOR; PMID 34199813]
- RPS27A+UBE2A complex activates [this gene product] [SIGNOR; PMID 34199813]
- RPS27A+UBE2B complex activates [this gene product] [SIGNOR; PMID 34199813]
- RPS27A+UBE2C complex activates [this gene product] [SIGNOR; PMID 34199813]
- RPS27A+UBE2D1 complex activates [this gene product] [SIGNOR; PMID 34199813]
- RPS27A+UBE2D2 complex activates [this gene product] [SIGNOR; PMID 34199813]
- RPS27A+UBE2D3 complex activates [this gene product] [SIGNOR; PMID 34199813]
- RPS27A+UBE2D4 complex activates [this gene product] [SIGNOR; PMID 34199813]
- RPS27A+UBE2E1 complex activates [this gene product] [SIGNOR; PMID 34199813]
- RPS27A+UBE2E2 complex activates [this gene product] [SIGNOR; PMID 34199813]
- RPS27A+UBE2E3 complex activates [this gene product] [SIGNOR; PMID 34199813]
- RPS27A+UBE2G1 complex activates [this gene product] [SIGNOR; PMID 34199813]
- RPS27A+UBE2G2 complex activates [this gene product] [SIGNOR; PMID 34199813]
- RPS27A+UBE2H complex activates [this gene product] [SIGNOR; PMID 34199813]
- RPS27A+UBE2I complex activates [this gene product] [SIGNOR; PMID 34199813]
- RPS27A+UBE2J1 complex activates [this gene product] [SIGNOR; PMID 34199813]
- RPS27A+UBE2J2 complex activates [this gene product] [SIGNOR; PMID 34199813]
- RPS27A+UBE2K complex activates [this gene product] [SIGNOR; PMID 34199813]
- RPS27A+UBE2L3 complex activates [this gene product] [SIGNOR; PMID 34199813]
- RPS27A+UBE2L5 complex activates [this gene product] [SIGNOR; PMID 34199813]
- RPS27A+UBE2L6 complex activates [this gene product] [SIGNOR; PMID 34199813]
- RPS27A+UBE2M complex activates [this gene product] [SIGNOR; PMID 34199813]
- RPS27A+UBE2N complex activates [this gene product] [SIGNOR; PMID 34199813]
- RPS27A+UBE2NL complex activates [this gene product] [SIGNOR; PMID 34199813]
- RPS27A+UBE2Q1 complex activates [this gene product] [SIGNOR; PMID 34199813]
- RPS27A+UBE2Q2 complex activates [this gene product] [SIGNOR; PMID 34199813]
- RPS27A+UBE2R2 complex activates [this gene product] [SIGNOR; PMID 34199813]
- RPS27A+UBE2S complex activates [this gene product] [SIGNOR; PMID 34199813]
- RPS27A+UBE2T complex activates [this gene product] [SIGNOR; PMID 34199813]
- RPS27A+UBE2U complex activates [this gene product] [SIGNOR; PMID 34199813]
- RPS27A+UBE2V1 complex activates [this gene product] [SIGNOR; PMID 34199813]
- RPS27A+UBE2V2 complex activates [this gene product] [SIGNOR; PMID 34199813]
- RPS27A+UBE2W complex activates [this gene product] [SIGNOR; PMID 34199813]
- RPS27A+UBE2Z complex activates [this gene product] [SIGNOR; PMID 34199813]
- UBA52+UBE2A complex activates [this gene product] [SIGNOR; PMID 34199813]
- UBA52+UBE2B complex activates [this gene product] [SIGNOR; PMID 34199813]
- UBA52+UBE2C complex activates [this gene product] [SIGNOR; PMID 34199813]
- UBA52+UBE2D1 complex activates [this gene product] [SIGNOR; PMID 34199813]
- UBA52+UBE2D2 complex activates [this gene product] [SIGNOR; PMID 34199813]
- UBA52+UBE2D3 complex activates [this gene product] [SIGNOR; PMID 34199813]
- UBA52+UBE2D4 complex activates [this gene product] [SIGNOR; PMID 34199813]
- UBA52+UBE2E1 complex activates [this gene product] [SIGNOR; PMID 34199813]
- UBA52+UBE2E2 complex activates [this gene product] [SIGNOR; PMID 34199813]
- UBA52+UBE2E3 complex activates [this gene product] [SIGNOR; PMID 34199813]
- UBA52+UBE2G1 complex activates [this gene product] [SIGNOR; PMID 34199813]
- UBA52+UBE2G2 complex activates [this gene product] [SIGNOR; PMID 34199813]
- UBA52+UBE2H complex activates [this gene product] [SIGNOR; PMID 34199813]
- UBA52+UBE2I complex activates [this gene product] [SIGNOR; PMID 34199813]
- UBA52+UBE2J1 complex activates [this gene product] [SIGNOR; PMID 34199813]
- UBA52+UBE2J2 complex activates [this gene product] [SIGNOR; PMID 34199813]
- UBA52+UBE2K complex activates [this gene product] [SIGNOR; PMID 34199813]
- UBA52+UBE2L3 complex activates [this gene product] [SIGNOR; PMID 34199813]
- UBA52+UBE2L5 complex activates [this gene product] [SIGNOR; PMID 34199813]
- UBA52+UBE2L6 complex activates [this gene product] [SIGNOR; PMID 34199813]
- UBA52+UBE2M complex activates [this gene product] [SIGNOR; PMID 34199813]
- UBA52+UBE2N complex activates [this gene product] [SIGNOR; PMID 34199813]
- UBA52+UBE2NL complex activates [this gene product] [SIGNOR; PMID 34199813]
- UBA52+UBE2Q1 complex activates [this gene product] [SIGNOR; PMID 34199813]
- UBA52+UBE2Q2 complex activates [this gene product] [SIGNOR; PMID 34199813]
- UBA52+UBE2R2 complex activates [this gene product] [SIGNOR; PMID 34199813]
- UBA52+UBE2S complex activates [this gene product] [SIGNOR; PMID 34199813]
- UBA52+UBE2T complex activates [this gene product] [SIGNOR; PMID 34199813]
- UBA52+UBE2U complex activates [this gene product] [SIGNOR; PMID 34199813]
- UBA52+UBE2V1 complex activates [this gene product] [SIGNOR; PMID 34199813]
- UBA52+UBE2V2 complex activates [this gene product] [SIGNOR; PMID 34199813]
- UBA52+UBE2W complex activates [this gene product] [SIGNOR; PMID 34199813]
- UBA52+UBE2Z complex activates [this gene product] [SIGNOR; PMID 34199813]
- UBB+UBE2A complex activates [this gene product] [SIGNOR; PMID 34199813]
- UBB+UBE2B complex activates [this gene product] [SIGNOR; PMID 34199813]
- UBB+UBE2C complex activates [this gene product] [SIGNOR; PMID 34199813]
- UBB+UBE2D1 complex activates [this gene product] [SIGNOR; PMID 34199813]
- UBB+UBE2D2 complex activates [this gene product] [SIGNOR; PMID 34199813]
- UBB+UBE2D3 complex activates [this gene product] [SIGNOR; PMID 34199813]
- UBB+UBE2D4 complex activates [this gene product] [SIGNOR; PMID 34199813]
- UBB+UBE2E1 complex activates [this gene product] [SIGNOR; PMID 34199813]
- UBB+UBE2E2 complex activates [this gene product] [SIGNOR; PMID 34199813]
- UBB+UBE2E3 complex activates [this gene product] [SIGNOR; PMID 34199813]
- UBB+UBE2G1 complex activates [this gene product] [SIGNOR; PMID 34199813]
- UBB+UBE2G2 complex activates [this gene product] [SIGNOR; PMID 34199813]
- UBB+UBE2H complex activates [this gene product] [SIGNOR; PMID 34199813]
- UBB+UBE2I complex activates [this gene product] [SIGNOR; PMID 34199813]
- UBB+UBE2J1 complex activates [this gene product] [SIGNOR; PMID 34199813]
- UBB+UBE2J2 complex activates [this gene product] [SIGNOR; PMID 34199813]
- UBB+UBE2K complex activates [this gene product] [SIGNOR; PMID 34199813]
- UBB+UBE2L3 complex activates [this gene product] [SIGNOR; PMID 34199813]
- UBB+UBE2L5 complex activates [this gene product] [SIGNOR; PMID 34199813]
- UBB+UBE2L6 complex activates [this gene product] [SIGNOR; PMID 34199813]
- UBB+UBE2M complex activates [this gene product] [SIGNOR; PMID 34199813]
- UBB+UBE2N complex activates [this gene product] [SIGNOR; PMID 34199813]
- UBB+UBE2NL complex activates [this gene product] [SIGNOR; PMID 34199813]
- UBB+UBE2Q1 complex activates [this gene product] [SIGNOR; PMID 34199813]
- UBB+UBE2Q2 complex activates [this gene product] [SIGNOR; PMID 34199813]
- UBB+UBE2R2 complex activates [this gene product] [SIGNOR; PMID 34199813]
- UBB+UBE2S complex activates [this gene product] [SIGNOR; PMID 34199813]
- UBB+UBE2T complex activates [this gene product] [SIGNOR; PMID 34199813]
- UBB+UBE2U complex activates [this gene product] [SIGNOR; PMID 34199813]
- UBB+UBE2V1 complex activates [this gene product] [SIGNOR; PMID 34199813]
- UBB+UBE2V2 complex activates [this gene product] [SIGNOR; PMID 34199813]
- UBB+UBE2W complex activates [this gene product] [SIGNOR; PMID 34199813]
- UBB+UBE2Z complex activates [this gene product] [SIGNOR; PMID 34199813]
- UBC+UBE2A complex activates [this gene product] [SIGNOR; PMID 34199813]
- UBC+UBE2B complex activates [this gene product] [SIGNOR; PMID 34199813]
- UBC+UBE2C complex activates [this gene product] [SIGNOR; PMID 34199813]
- UBC+UBE2D1 complex activates [this gene product] [SIGNOR; PMID 34199813]
- UBC+UBE2D2 complex activates [this gene product] [SIGNOR; PMID 34199813]
- UBC+UBE2D3 complex activates [this gene product] [SIGNOR; PMID 34199813]
- UBC+UBE2D4 complex activates [this gene product] [SIGNOR; PMID 34199813]
- UBC+UBE2E1 complex activates [this gene product] [SIGNOR; PMID 34199813]
- UBC+UBE2E2 complex activates [this gene product] [SIGNOR; PMID 34199813]
- UBC+UBE2E3 complex activates [this gene product] [SIGNOR; PMID 34199813]
- UBC+UBE2G1 complex activates [this gene product] [SIGNOR; PMID 34199813]
- UBC+UBE2G2 complex activates [this gene product] [SIGNOR; PMID 34199813]
- UBC+UBE2H complex activates [this gene product] [SIGNOR; PMID 34199813]
- UBC+UBE2I complex activates [this gene product] [SIGNOR; PMID 34199813]
- UBC+UBE2J1 complex activates [this gene product] [SIGNOR; PMID 34199813]
- UBC+UBE2J2 complex activates [this gene product] [SIGNOR; PMID 34199813]
- UBC+UBE2K complex activates [this gene product] [SIGNOR; PMID 34199813]
- UBC+UBE2L3 complex activates [this gene product] [SIGNOR; PMID 34199813]
- UBC+UBE2L5 complex activates [this gene product] [SIGNOR; PMID 34199813]
- UBC+UBE2L6 complex activates [this gene product] [SIGNOR; PMID 34199813]
- UBC+UBE2M complex activates [this gene product] [SIGNOR; PMID 34199813]
- UBC+UBE2N complex activates [this gene product] [SIGNOR; PMID 34199813]
- UBC+UBE2NL complex activates [this gene product] [SIGNOR; PMID 34199813]
- UBC+UBE2Q1 complex activates [this gene product] [SIGNOR; PMID 34199813]
- UBC+UBE2Q2 complex activates [this gene product] [SIGNOR; PMID 34199813]
- UBC+UBE2R2 complex activates [this gene product] [SIGNOR; PMID 34199813]
- UBC+UBE2S complex activates [this gene product] [SIGNOR; PMID 34199813]
- UBC+UBE2T complex activates [this gene product] [SIGNOR; PMID 34199813]
- UBC+UBE2U complex activates [this gene product] [SIGNOR; PMID 34199813]
- UBC+UBE2V1 complex activates [this gene product] [SIGNOR; PMID 34199813]
- UBC+UBE2V2 complex activates [this gene product] [SIGNOR; PMID 34199813]
- UBC+UBE2W complex activates [this gene product] [SIGNOR; PMID 34199813]
- UBC+UBE2Z complex activates [this gene product] [SIGNOR; PMID 34199813]

Intercellular roles and location: intracellular, plasma membrane
SignaLink pathways: Notch

Target: NEURL1
Identifier: O76050
Protein name: E3 ubiquitin-protein ligase NEURL1